superpathway of 5-aminoimidazole ribonucleotide biosynthesis

Organism: Mus musculus
Source: MouseCyc (gene list; steps from MetaCyc)

Reactions in order:
[5-aminoimidazole ribonucleotide biosynthesis II]
1. 5-phospho-α-D-ribose 1-diphosphate + L-glutamine + H2O => 5-phospho-β-D-ribosylamine + diphosphate + L-glutamate (EC 2.4.2.14; PRPPAMIDOTRANS-RXN)
2. 5-phospho-β-D-ribosylamine + ATP + glycine => H+ + ADP + phosphate + N1-(5-phospho-β-D-ribosyl)glycinamide (EC 6.3.4.13; GLYRIBONUCSYN-RXN)
3. N1-(5-phospho-β-D-ribosyl)glycinamide + formate + ATP => H+ + N2-formyl-N1-(5-phospho-β-D-ribosyl)glycinamide + ADP + phosphate (EC 6.3.1.21; GARTRANSFORMYL2-RXN)
4. ATP + N2-formyl-N1-(5-phospho-β-D-ribosyl)glycinamide + L-glutamine + H2O => H+ + L-glutamate + ADP + phosphate + 2-(formamido)-N1-(5-phospho-β-D-ribosyl)acetamidine (EC 6.3.5.3; FGAMSYN-RXN)
5. ATP + 2-(formamido)-N1-(5-phospho-β-D-ribosyl)acetamidine => H+ + ADP + phosphate + 5-amino-1-(5-phospho-β-D-ribosyl)imidazole (EC 6.3.3.1; AIRS-RXN)
[5-aminoimidazole ribonucleotide biosynthesis I]
6. an N10-formyltetrahydrofolate + N1-(5-phospho-β-D-ribosyl)glycinamide => a tetrahydrofolate + N2-formyl-N1-(5-phospho-β-D-ribosyl)glycinamide + H+ (EC 2.1.2.2; GART-RXN)
   follows step 2

Genes (4): Gart, Pfas, Ifnar1, Ppat

Identifier: PWY-6277
Pathway class: 5-Aminoimidazole Ribonucleotide Biosynthesis
Sub-pathways: 5-aminoimidazole ribonucleotide biosynthesis II; 5-aminoimidazole ribonucleotide biosynthesis I
Linked pathways: 5-amino-1-(5-phospho-β-D-ribosyl)imidazole -> superpathway of purine nucleotides de novo biosynthesis II -> superpathway of thiamine diphosphate biosynthesis I
Expected taxonomic range: Bacteria
